Automatic matches of the figure's words to Homo sapiens gene names (unchecked): SERPINE2, MIR195, MIR511, ICAM1, PECAM1, VCAM1

Caption: In response to LPS stimulation, previous studies have shown increased expression of miRNAs and interaction with target proteins. The relationships depicted are generated from Ingenuity Pathway Analyses (IPA, QIAGEN Redwood city, www.quiagen.com/ingenuity). Symbol definitions are included in the figure inset.
Paper: Non-Lethal Endotoxin Injection: A Rat Model of Hypercoagulability. Marjory B. Brooks, et al. PLoS One. 2017;12(1):e0169976. PMC5233421, Fig 6
Pathway figure: Non-Lethal Endotoxin Injection: A Rat Model of Hypercoagulability
